bZIP transcription factor complex, ATF6-XBP1
Organism: Homo sapiens
Complex Portal accession: CPX-6597
Also called: ATF6A-XBP1 transcription factor complex; ATF6alpha-XBP1 transcription factor complex
Assembly: Heterodimer

Transcription factor complex which binds to a specific DNA consensus sequence to regulate transcription. The DNA recognition sequence depends on the composition of the bZIP dimer with the complex either binding to the preferred region of one of the partners or to a novel bZIP cognate site. ATF6 is a master regulator of one of the three main branches of the endoplasmic reticulum (ER) unfolded protein response, regulating numerous genes that restore ER protein-folding capacity, after which it is rapidly degraded. ATF6 heterodimerization with XBP1 results in the induction of major ER-associated degradation (ERAD) components in response to ER stress.

Properties: Dimerization is mediated by the basic leucine-zipper (bZIP) 60-80 amino acid domain, consisting of a highly conserved DNA binding basic region and a more diversified leucine zipper dimerization region. The latter domain adopts an alpha helical structure where leucine, or leucine-like, side chains line up on the same side of the helix and interact with the alpha helix of the leucine zipper of the other family member to enable dimer formation.

Gene Ontology: RNA polymerase II transcription regulatory region sequence-specific DNA binding (GO:0000977); RNA polymerase II transcription regulator complex (GO:0090575); nucleus (GO:0005634); DNA-binding transcription factor activity, RNA polymerase II-specific (GO:0000981); regulation of transcription by RNA polymerase II (GO:0006357); ATF6-mediated unfolded protein response (GO:0036500); ERAD pathway (GO:0036503)

Components:
1. XBP1 (X-box-binding protein 1, UniProt P17861), 1 copy
2. ATF6 (Cyclic AMP-dependent transcription factor ATF-6 alpha, UniProt P18850), 1 copy

Evidence: physical interaction evidence used in manual assertion (ECO:0000353); intact:EBI-26586880
References: PMID 17765680, PMID 28186491, PMID 23661758, PMID 32046286